# L-firefly luciferin---CoA ligase
EC 6.2.1.52
Class: Ligases > Forming carbon-sulfur bonds > Acid-thiol ligases
Systematic name: (R)-4,5-dihydro-2-(6-hydroxy-1,3-benzothiazol-2-yl)thiazole-4-carboxylate:CoA ligase (AMP-forming)
Also called: LUC

Reaction
* ATP + L-firefly luciferin + CoA = AMP + diphosphate + L-firefly luciferyl-CoA

Reactions in KEGG
* ATP + L-Firefly luciferin + CoA <=> AMP + Diphosphate + L-Firefly luciferyl-CoA (R11926)

Substrates
* ATP; L-firefly luciferin; CoA

Products
* AMP; diphosphate; L-firefly luciferyl-CoA

Comment
* This is an alternative activity of the firefly luciferase (EC 1.13.12.7), which the enzyme exhibits under normal conditions only when acting on the L-enantiomer of its substrate. The D-isomer can act as a substrate for the CoA---ligase activity in vitro only under low oxygen conditions that are not found in vivo. The activation of L-firefly luciferin to a CoA ester is a step in a recycling pathway that results in its epimerization to the D enantiomer, which is the only substrate whose oxygenation results in light emission.

History
* EC 6.2.1.52 created 2017

References
* Fraga H et al. Identification of luciferyl adenylate and luciferyl coenzyme a synthesized by firefly luciferase. Chembiochem 5:110-5 (2004) PMID:14695520
* Nakamura M et al. Firefly luciferase exhibits bimodal action depending on the luciferin chirality. Biochem Biophys Res Commun 331:471-5 (2005) PMID:15850783
* Viviani VR et al. The origin of luciferase activity in Zophobas mealworm AMP/CoA-ligase (protoluciferase): luciferin stereoselectivity as a switch for the oxygenase activity. Photochem Photobiol Sci 9:1111-9 (2010) PMID:20526507
* Maeda J et al. Biosynthesis-inspired deracemizative production of d-luciferin by combining luciferase and thioesterase. Biochim Biophys Acta 1861:2112-2118 (2017) PMID:28454735
